beta-keto-acyl-ACP(n+2) (cpd16135) in ModelSEED biochemistry

Formed in:
- Malonyl-acyl-carrierprotein- + acyl-ACP(n) <=> CO2 + ACP + beta-keto-acyl-ACP(n+2) (rxn11050)
Consumed in:
- NADPH + beta-keto-acyl-ACP(n+2) <=> NADP + D-3-hydroxy-acyl-ACP(n+2) (rxn11071)